Organism: Escherichia coli K-12 MG1655
Source: ECMDB

Proteins
4-alpha-L-fucosyltransferase (wecF, b4481, P56258); Glucose-1-phosphate thymidylyltransferase 2 (rmlA2, b3789, P61887); Lipopolysaccharide biosynthesis protein rffA (rffA, b3791, P27833); Lipopolysaccharide biosynthesis protein rffC (rffC, b3790, P27832); Probable UDP-N-acetyl-D-mannosaminuronic acid transferase (wecG, b3794, P27836); Protein wzxE (wzxE, b3792, P0AAA7); Undecaprenyl-phosphate alpha-N-acetylglucosaminyl 1-phosphate transferase (wecA, b3784, P0AC78); dTDP-glucose 4,6-dehydratase 2 (rffG, b3788, P27830)

Metabolites
Acetyl-CoA; Coenzyme A; Glucose 1-phosphate; Hydrogen ion; L-Glutamate; Magnesium; NAD; Oxoglutaric acid; Pyridoxal 5'-phosphate; TDP-Glucose; Thymidine 5'-triphosphate; Undecaprenyl phosphate; Undecaprenyl-N-acetyl-alpha-D-glucosaminyl-pyrophosphate; Undecaprenyl-diphospho N-acetylglucosamine-N-acetylmannosaminuronate-N-acetamido-4,6-dideoxy-D-galactose; Undecaprenyl-diphospho-N-acetylglucosamine-N-acetylmannosaminuronate; Uridine 5'-diphosphate; Uridine 5'-monophosphate; Uridine diphosphate-N-acetylglucosamine; Water; dTDP; dTDP-4-Acetamido-4,6-dideoxy-D-galactose; dTDP-D-Fucosamine

Reactions of these enzymes among the pathway's metabolites
1. Glucose 1-phosphate + Thymidine 5'-triphosphate + Hydrogen Ion => Pyrophosphate + TDP-Glucose; enzyme: Glucose-1-phosphate thymidylyltransferase 2 (rmlA2)
2. Acetyl-CoA + dTDP-D-Fucosamine => Coenzyme A + Hydrogen Ion + dTDP-4-acetamido-4,6-dideoxy-D-galactose; enzyme: Lipopolysaccharide biosynthesis protein rffC (rffC)

Pathway: Secondary Metabolites: enterobacterial common antigen biosynthesis 3 (PW002046)